Leukotriene D4
Cavia porcellus, Comparative Toxicogenomics Database, MeSH D017998

Interactions in context:
- BAY u9773 inhibits the reaction [CYSLTR1 protein results in increased susceptibility to Leukotriene D4] (PMID 9797038)
- BAY u9773 inhibits the reaction [Leukotriene D4 binds to and results in increased activity of CYSLTR1 protein] (PMID 18651869)
- CYSLTR1 protein results in increased susceptibility to Leukotriene D4 (PMID 9797038)
- FPL 55712 inhibits the reaction [Leukotriene D4 binds to and results in increased activity of CYSLTR1 protein] (PMID 9620942)
- ICI 198615 inhibits the reaction [CYSLTR1 protein results in increased susceptibility to Leukotriene D4] (PMID 9797038)
- Leukotriene D4 binds to and results in increased activity of CYSLTR1 protein (PMID 18651869, 9620942)
- LY 171883 inhibits the reaction [Leukotriene D4 binds to and results in increased activity of CYSLTR1 protein] (PMID 9620942)
- montelukast inhibits the reaction [Leukotriene D4 binds to and results in increased activity of CYSLTR1 protein] (PMID 18651869)
- zafirlukast inhibits the reaction [Leukotriene D4 binds to and results in increased activity of CYSLTR1 protein] (PMID 18651869, 9620942)
- NOS2 protein affects the susceptibility to Leukotriene D4 (PMID 16442819)
